Iron-sulfur cluster biosynthesis in Vibrio vulnificus (strain YJ016)

Class: Cofactor biosynthesis

Member: Cysteine desulfurase IscS, gene iscS (VV0755), UniProt Q7MNG2, EC 2.8.1.7
  (sulfur carrier)-H + L-cysteine = (sulfur carrier)-SH + L-alanine [RHEA:43892]
  Cofactors: pyridoxal 5'-phosphate
  Location: Cytoplasm
  Evidence for the pathway: by sequence model
